Reaction: acetyl-CoA + 8 malonyl-CoA + 22 H(+) + 15 NADPH = (9Z)-octadecenoate + 8 CO2 + 15 NADP(+) + 9 CoA + 7 H2O
Mass and charge balanced.
Compounds:
- acetyl-CoA (MNXM1104266; chebi:57288), C23H34N7O17P3S, charge -4, SMILES CC(=O)SCCNC(=O)CCNC(=O)[C@H](O)C(C)(C)COP(=O)([O-])OP(=O)([O-])OC[C@H]1O[C@@H](N2C=NC3=C2N=CN=C3N)[C@H](O)[C@@H]1OP(=O)([O-])[O-]
- malonyl-CoA (MNXM1106093; chebi:57384), C24H33N7O19P3S, charge -5, SMILES CC(C)(COP(=O)([O-])OP(=O)([O-])OC[C@H]1O[C@@H](N2C=NC3=C2N=CN=C3N)[C@H](O)[C@@H]1OP(=O)([O-])[O-])[C@@H](O)C(=O)NCCC(=O)NCCSC(=O)CC(=O)[O-]
- H(+) (MNXM1; mnx:PROTON), H, charge 1, SMILES [H+]
- NADPH (MNXM738702; chebi:57783), C21H26N7O17P3, charge -4, SMILES NC(=O)C1=CN([C@@H]2O[C@H](COP(=O)([O-])OP(=O)([O-])OC[C@H]3O[C@@H](N4C=NC5=C4N=CN=C5N)[C@H](OP(=O)([O-])[O-])[C@@H]3O)[C@@H](O)[C@H]2O)C=CC1
- (9Z)-octadecenoate (MNXM1364393; chebi:30823), C18H33O2, charge -1, SMILES CCCCCCCC/C=C\CCCCCCCC(=O)[O-]
- CO2 (MNXM13; chebi:16526), CO2, charge 0, SMILES O=C=O
- NADP(+) (MNXM5; chebi:58349), C21H25N7O17P3, charge -3, SMILES NC(=O)C1=CC=C[N+]([C@@H]2O[C@H](COP(=O)([O-])OP(=O)([O-])OC[C@H]3O[C@@H](N4C=NC5=C4N=CN=C5N)[C@H](OP(=O)([O-])[O-])[C@@H]3O)[C@@H](O)[C@H]2O)=C1
- CoA (MNXM727276; chebi:57287), C21H32N7O16P3S, charge -4, SMILES CC(C)(COP(=O)([O-])OP(=O)([O-])OC[C@H]1O[C@@H](N2C=NC3=C2N=CN=C3N)[C@H](O)[C@@H]1OP(=O)([O-])[O-])[C@@H](O)C(=O)NCCC(=O)NCCS
- H2O (WATER; mnx:WATER), H2O, charge 0, SMILES [H]O[H]

The same reaction in each source database:
- BiGG: 8 CO2 CO2 + 9 Coenzyme A + 7 H2O H2O + 15 Nicotinamide adenine dinucleotide phosphate + Octadecenoate (n-C18:1) = Acetyl-CoA + 22 H+ + 8 Malonyl CoA C24H33N7O19P3S + 15 Nicotinamide adenine dinucleotide phosphate - reduced
- VMH: 7 Water + 15 Nicotinamide adenine dinucleotide phosphate + 8 Carbon dioxide + 9 Coenzyme A + octadecenoate (n-C18:1) => 15 Nicotinamide adenine dinucleotide phosphate - reduced + 22 h + Acetyl-CoA + 8 Malonyl-CoA

Names: B-ketoacyl synthetase (n-C18:1)

Source identifiers: BiGG KAS17, VMH KAS17rev
MetaNetX MNXR100915
